Possible Homo sapiens genes, matched automatically to the figure's text: A2M, CDH13, GPI, GSK3B, CRIPTO, PDK1, PLK1, FADD

Caption: csGRP78 functions as a signaling receptor that mediates cell proliferation or apoptosis. At the cell surface, GRP78 associates with GPI-anchored proteins. Activated α2M binds to csGRP78 and activates the PI3K/AKT pathway, which stimulates the PDK1/PLK1 pathway to upregulate c-MYC expression and cell proliferation (red arrows). Similarly, T-cadherin interacts with GRP78 to activate the PI3K/AKT pathway and stimulates GSK3β to increase cell proliferation (green arrows). Furthermore, Cripto binds to csGRP78 and inhibits TGF-β-mediated Smad2/3 activation and results in cell proliferation (yellow arrows). Cell surface GRP78 can also induce apoptosis through isthmin-1 interacting with csGRP78 to allow for GRP78 internalization. This leads to the inhibition of mitochondrial ATP transport and apoptosis (blue arrows). Furthermore, Kringle 5 interacts with csGRP78, which enhances caspase 7 activity (purple arrows). Moreover, Par-4 binds to GRP78 and activates the FADD-induced caspase 8/caspase 3 pathway to lead to apoptosis (maroon arrows). Image generated with BioRender.
Paper: Scratching the Surface—An Overview of the Roles of Cell Surface GRP78 in Cancer. Jack Chen, et al. Biomedicines. 2022 May;10(5):1098. PMC9138746, F3
Pathway figure: Scratching the Surface—An Overview of the Roles of Cell Surface GRP78 in Cancer
